Wnt and Beta-Catenin Signaling in the Bone Metastasis of Prostate Cancer
Wnt and β-Catenin Signaling in the Bone Metastasis of Prostate Cancer. Zachary Kaplan, et al. Life (Basel). 2021 Oct;11(10):1099. PMC8537160, F1

Wnt and β-catenin signaling pathways: Upper left, canonical pathway in the inactive state; Upper right, canonical pathway in the active state. Lower left, non-canonical calcium-sensing pathway; Lower right, non-canonical planar cell polarity pathway.

Text mining of the figure suggests these Homo sapiens genes: ROR2, LRP6, LRP5, APC, CTNNB1, CDC42, RHOA
Text mining of the figure suggests these Mus musculus genes: Ror2, Lrp6, Lrp5, Apc, Ctnnb1, Cdc42, Wnt5a, Rhoa
